ModelSEED biochemistry: compounds

hexanoyl-4'-phosphopantetheine (cpd37337): formula C17H31N2O8PS, charge -2; SMILES CCCCCC(=O)SCCNC(=O)CCNC(=O)[C@H](O)C(C)(C)COP(=O)([O-])[O-]; InChIKey KGMBPSVUBJAAEN-HNNXBMFYSA-L; synonyms N-[2-(hexanoylsulfanyl)ethyl]-N(3)-[(2R)-2-hydroxy-3,3-dimethyl-4-(phosphonatooxy)butanoyl]-beta-alaninamide; S-caproyl-4'-phosphopantetheine(2-); caproyl-4'-phosphopantetheine(2-); hexanoyl-4'-phosphopantetheine(2-); ChEBI 132012; reaction: H2O + Hexanoyl-CoA => Adenosine 3-5-bisphosphate + 2 H+ + hexanoyl-4'-phosphopantetheine (rxn52865)
S-octanoyl-4'-phosphopantetheine (cpd37338): formula C19H35N2O8PS, charge -2; SMILES CCCCCCCC(=O)SCCNC(=O)CCNC(=O)[C@H](O)C(C)(C)COP(=O)([O-])[O-]; InChIKey JIQRMRIKUIPMRV-KRWDZBQOSA-L; synonyms N(3)-[(2R)-2-hydroxy-3,3-dimethyl-4-(phosphonatooxy)butanoyl]-N-[2-(octanoylsulfanyl)ethyl]-beta-alaninamide; S-capryloyl-4'-phosphopantetheine(2-); capryloyl-4'-phosphopantetheine(2-); octanoyl-4'-phosphopantetheine(2-); ChEBI 132013; reaction: H2O + Octanoyl-CoA => Adenosine 3-5-bisphosphate + 2 H+ + S-octanoyl-4'-phosphopantetheine (rxn52867)
decanoyl-4'-phosphopantetheine (cpd37339): formula C21H39N2O8PS, charge -2; SMILES CCCCCCCCCC(=O)SCCNC(=O)CCNC(=O)[C@H](O)C(C)(C)COP(=O)([O-])[O-]; InChIKey WBQLWGUAQDSZRE-IBGZPJMESA-L; synonyms N-[2-(decanoylsulfanyl)ethyl]-N(3)-[(2R)-2-hydroxy-3,3-dimethyl-4-(phosphonatooxy)butanoyl]-beta-alaninamide; S-capryl-4-phosphopantetheine(2-); capryl-4-phosphopantetheine(2-); decanoyl-4'-phosphopantetheine(2-); ChEBI 132014; reaction: H2O + Decanoyl-CoA => Adenosine 3-5-bisphosphate + 2 H+ + decanoyl-4'-phosphopantetheine (rxn52868)
S-dodecanoyl-4'-phosphopantetheine (cpd37340): formula C23H43N2O8PS, charge -2; SMILES CCCCCCCCCCCC(=O)SCCNC(=O)CCNC(=O)[C@H](O)C(C)(C)COP(=O)([O-])[O-]; InChIKey MVHUOSAYFQKAMT-NRFANRHFSA-L; synonyms N-[2-(dodecanoylsulfanyl)ethyl]-N(3)-[(2R)-2-hydroxy-3,3-dimethyl-4-(phosphonatooxy)butanoyl]-beta-alaninamide; S-lauroyl-4'-phosphopantetheine(2-); dodecanoyl-4'-phosphopantetheine(2-); lauroyl-4'-phosphopantetheine(2-); ChEBI 132015; reaction: H2O + Lauroyl-CoA => Adenosine 3-5-bisphosphate + 2 H+ + S-dodecanoyl-4'-phosphopantetheine (rxn52869)
17-hydroxy-(5Z,8Z,11Z,14Z)-eicosatetraenoate (cpd37341): formula C20H31O3, charge -1; SMILES CCCC(O)C/C=C\C/C=C\C/C=C\C/C=C\CCCC(=O)[O-]; InChIKey OPPIPPRXLIDJKN-JPURVOHMSA-M; synonyms (+/-)17-HETE; (5Z,8Z,11Z,14Z)-17-hydroxyeicosatetraenoate; (5Z,8Z,11Z,14Z)-17-hydroxyicosa-5,8,11,14-tetraenoate; (5Z,8Z,11Z,14Z)-17-hydroxyicosatetraenoate; 17-HETE; 17-hydroxy-(5Z,8Z,11Z,14Z)-icosatetraenoate; 17-hydroxyarachidonate; MetaCyc 17-HETE; ChEBI 132016; reaction: O2 + Arachidonate + reduced [NADPH--hemoprotein reductase] <=> H2O + H+ + 17-hydroxy-(5Z,8Z,11Z,14Z)-eicosatetraenoate + oxidized [NADPH--hemoprotein reductase] (rxn52862)
tetradecanoyl-4'-phosphopantetheine (cpd37342): formula C25H47N2O8PS, charge -2; SMILES CCCCCCCCCCCCCC(=O)SCCNC(=O)CCNC(=O)[C@H](O)C(C)(C)COP(=O)([O-])[O-]; InChIKey HDTINWYIVVMRIN-QHCPKHFHSA-L; synonyms N(3)-[(2R)-2-hydroxy-3,3-dimethyl-4-(phosphonatooxy)butanoyl]-N-[2-(tetradecanoylsulfanyl)ethyl]-beta-alaninamide; S-myristoyl-4'-phosphopantetheine(2-); myristoyl-4'-phosphopantetheine(2-); tetradecanoyl-4'-phosphopantetheine(2-); ChEBI 132017; reaction: H2O + Myristoyl-CoA => Adenosine 3-5-bisphosphate + 2 H+ + tetradecanoyl-4'-phosphopantetheine (rxn52870)
S-hexadecanoyl-4'-phosphopantetheine (cpd37343): formula C27H51N2O8PS, charge -2; SMILES CCCCCCCCCCCCCCCC(=O)SCCNC(=O)CCNC(=O)[C@H](O)C(C)(C)COP(=O)([O-])[O-]; InChIKey JSWBEHRITPIXLC-VWLOTQADSA-L; synonyms S-palmitoyl-4'-phosphopantetheine(2-); hexadecanoyl-4'-phosphopantetheine(2-); palmitoyl-4'-phosphopantetheine(2-); ChEBI 132018; reaction: H2O + Palmitoyl-CoA => Adenosine 3-5-bisphosphate + 2 H+ + S-hexadecanoyl-4'-phosphopantetheine (rxn52871)
16-hydroxy-(5Z,8Z,11Z,14Z)-eicosatetraenoate (cpd37344): formula C20H31O3, charge -1; SMILES CCCCC(O)/C=C\C/C=C\C/C=C\C/C=C\CCCC(=O)[O-]; InChIKey JEKNPVYFNMZRJG-UFINWASNSA-M; synonyms (+/-)16-HETE; (5Z,8Z,11Z,14Z)-16-hydroxyeicosatetraenoate; (5Z,8Z,11Z,14Z)-16-hydroxyicosa-5,8,11,14-tetraenoate; (5Z,8Z,11Z,14Z)-16-hydroxyicosatetraenoate; (all-cis)-16-hydroxy-5,8,11,14-eicosatetraenoate; (all-cis)-16-hydroxy-5,8,11,14-icosatetraenoate; 16-HETE; 16-hydroxy -(5Z,8Z,11Z,14Z)-icosatetraenoate; MetaCyc 16-HETE; ChEBI 132019; reaction: O2 + Arachidonate + reduced [NADPH--hemoprotein reductase] <=> H2O + H+ + 16-hydroxy-(5Z,8Z,11Z,14Z)-eicosatetraenoate + oxidized [NADPH--hemoprotein reductase] (rxn52863)
S-choloyl-4'-phosphopantetheine (cpd37345): formula C35H59N2O11PS, charge -2; SMILES C[C@H](CCC(=O)SCCNC(=O)CCNC(=O)[C@H](O)C(C)(C)COP(=O)([O-])[O-])[C@H]1CC[C@H]2[C@@H]3[C@H](O)C[C@@H]4C[C@H](O)CC[C@]4(C)[C@H]3C[C@H](O)[C@]12C; InChIKey UPYNKWYJRGJDLW-PVNVRVFMSA-L; synonyms (3R)-3-hydroxy-2,2-dimethyl-4-oxo-4-({3-oxo-3-[(2-{[(3alpha,5beta,7alpha,12alpha)-3,7,12-trihydroxy-24-oxocholan-24-yl]sulfanyl}ethyl)amino]propyl}amino)butyl phosphate; ChEBI 132020; reaction: H2O + Choloyl-CoA => Adenosine 3-5-bisphosphate + 2 H+ + S-choloyl-4'-phosphopantetheine (rxn52872)
3alpha,7alpha,12alpha-trihydroxy-5beta-cholestan-26-oyl-4'-phosphopantetheine (cpd37346): formula C38H65N2O11PS, charge -2; SMILES CC(CCC[C@@H](C)[C@H]1CC[C@H]2[C@@H]3[C@H](O)C[C@@H]4C[C@H](O)CC[C@]4(C)[C@H]3C[C@H](O)[C@]12C)C(=O)SCCNC(=O)CCNC(=O)[C@H](O)C(C)(C)COP(=O)([O-])[O-]; InChIKey FIWSQOCVKNESKS-JWGNTNLOSA-L; synonyms (3R)-3-hydroxy-2,2-dimethyl-4-oxo-4-({3-oxo-3-[(2-{[(3alpha,5beta,7alpha,12alpha)-3,7,12-trihydroxy-26-oxocholestan-26-yl]sulfanyl}ethyl)amino]propyl}amino)butyl phosphate; 3,7,12-trihydroxy-5beta-cholestan-26-oyl-4'-phosphopantetheine(2-); 3alpha,7alpha,12alpha-trihydroxy-5beta-cholestan-26-oyl-4'-phosphopantetheine(2-); S-(3,7,12-trihydroxy-5beta-cholestan-26-oyl)-4'-phosphopantetheine(2-); S-trihydroxycoprostanoyl-4'-phosphopantetheine(2-); trihydroxycoprostanoyl-4'-phosphopantetheine(2-); ChEBI 132021; reaction: H2O + 3alpha,7alpha,12alpha-trihydroxy-5beta-cholestan-26-oyl-CoA => Adenosine 3-5-bisphosphate + 2 H+ + 3alpha,7alpha,12alpha-trihydroxy-5beta-cholestan-26-oyl-4'-phosphopantetheine (rxn52873)
an acyl-4'-phosphopantetheine (cpd37347): formula C12H20N2O8PRS, charge -2; SMILES *C(=O)SCCNC(=O)CCNC(=O)[C@H](O)C(C)(C)COP(=O)([O-])[O-]; synonyms S-acyl-D-pantetheine 4'-phosphate(2-); ChEBI 132023; reaction: H2O + an acyl-CoA <=> Adenosine 3-5-bisphosphate + 2 H+ + an acyl-4'-phosphopantetheine (rxn52874)
19-hydroxy-(5Z,8Z,11Z)-eicosatrienoate (cpd37348): formula C20H33O3, charge -1; SMILES CC(O)CCCCCC/C=C\C/C=C\C/C=C\CCCC(=O)[O-]; InChIKey GXGFNSDOYGEKLT-OFROGHSZSA-M; synonyms (+/-)19-HETrE; (5Z,8Z,11Z)-19-hydroxyeicosatrienoate; (5Z,8Z,11Z)-19-hydroxyicosa-5,8,11-trienoate; (5Z,8Z,11Z)-19-hydroxyicosatrienoate; 19-HETrE; 19-hydroxy-(5Z,8Z,11Z)-icosatrienoate; 19-hydroxy-ETA; 19-hydroxy-ETA(1-); MetaCyc 19-HETrE; ChEBI 132024; reaction: O2 + (5Z,8Z,11Z)-eicosatrienoate + reduced [NADPH--hemoprotein reductase] <=> H2O + H+ + 19-hydroxy-(5Z,8Z,11Z)-eicosatrienoate + oxidized [NADPH--hemoprotein reductase] (rxn52882)
21-hydroxy-(4Z,7Z,10Z,13Z,16Z,19Z)-docosahexaenoate (cpd37349): formula C22H31O3, charge -1; SMILES CC(O)/C=C\C/C=C\C/C=C\C/C=C\C/C=C\C/C=C\CCC(=O)[O-]; InChIKey IXAMNXQQWDOFMN-NZONWQNASA-M; synonyms (+/-)21-HDHA; (+/-)21-HDoHE; (4Z,7Z,10Z,13Z,16Z,19Z)-21-hydroxydocosa-4,7,10,13,16,19-hexaenoate; (4Z,7Z,10Z,13Z,16Z,19Z)-21-hydroxydocosahexaenoate; 21-HDHA; 21-HDHA(1-); 21-HDoHE; 21-hydroxy DHA; MetaCyc 21-HDoHE; ChEBI 132025; reaction: O2 + Docosahexaenoic acid + reduced [NADPH--hemoprotein reductase] <=> H2O + H+ + 21-hydroxy-(4Z,7Z,10Z,13Z,16Z,19Z)-docosahexaenoate + oxidized [NADPH--hemoprotein reductase] (rxn52885)
20-hydroxy-(5Z,8Z,11Z)-eicosatrienoate (cpd37350): formula C20H33O3, charge -1; SMILES O=C([O-])CCC/C=C\C/C=C\C/C=C\CCCCCCCCO; InChIKey LPMWIQNZVQKTBR-DYRGNDFMSA-M; synonyms (5Z,8Z,11Z)-20-hydroxyeicosatrienoate; (5Z,8Z,11Z)-20-hydroxyicosa-5,8,11-trienoate; (5Z,8Z,11Z)-20-hydroxyicosatrienoate; 20-HETrE; 20-hydroxy-(5Z,8Z,11Z)-icosatrienoate; MetaCyc CPD-24645; ChEBI 132026; reaction: O2 + (5Z,8Z,11Z)-eicosatrienoate + reduced [NADPH--hemoprotein reductase] <=> H2O + H+ + 20-hydroxy-(5Z,8Z,11Z)-eicosatrienoate + oxidized [NADPH--hemoprotein reductase] (rxn52902)
13-hydroxytetradecanoate (cpd37352): formula C14H27O3, charge -1; SMILES CC(O)CCCCCCCCCCCC(=O)[O-]; InChIKey KNFJWKJXKURGQU-UHFFFAOYSA-M; synonyms 13-hydroxymyristate; ChEBI 132031; reaction: O2 + Myristic acid + reduced [NADPH--hemoprotein reductase] <=> H2O + H+ + 13-hydroxytetradecanoate + oxidized [NADPH--hemoprotein reductase] (rxn52887)
N-dodecanoyl-taurine (cpd37354): formula C14H28NO4S, charge -1; SMILES CCCCCCCCCCCC(=O)NCCS(=O)(=O)[O-]; InChIKey KCFRUUYAXCDZNZ-UHFFFAOYSA-M; synonyms 2-(dodecanoylamino)ethane-1-sulfonate; N-lauroyltaurine(1-); ChEBI 132042; reaction: Taurine + Lauroyl-CoA <=> CoA + H+ + N-dodecanoyl-taurine (rxn52888)
N-tetradecanoyl-taurine (cpd37355): formula C16H32NO4S, charge -1; SMILES CCCCCCCCCCCCCC(=O)NCCS(=O)(=O)[O-]; InChIKey XPZFMHCHEWYIGE-UHFFFAOYSA-M; synonyms 2-(tetradecanoylamino)ethane-1-sulfonate; N-myristoyl-taurine(1-); N-myristoyltaurine(1-); N-tetradecanoyl-taurine(1-); ChEBI 132043; reaction: Taurine + Myristoyl-CoA <=> CoA + H+ + N-tetradecanoyl-taurine (rxn52889)
N-hexadecanoyl-taurine (cpd37356): formula C18H36NO4S, charge -1; SMILES CCCCCCCCCCCCCCCC(=O)NCCS(=O)(=O)[O-]; InChIKey LPDJCYFKKSLKRO-UHFFFAOYSA-M; synonyms 2-(hexadecanoylamino)ethane-1-sulfonate; 2-(hexadecanoylamino)ethane-1-sulfonic acid; N-palmitoyltaurine; N-hexadecanoyl-taurine(1-); N-palmitoyl taurine; N-palmitoyl-taurine; N-palmitoyl-taurine(1-); N-palmitoyltaurine(1-); MetaCyc CPD-22245; ChEBI 132045; reaction: Palmitoyl-CoA + Taurine <=> CoA + H+ + N-hexadecanoyl-taurine (rxn52890)
N-octadecanoyl-taurine (cpd37357): formula C20H40NO4S, charge -1; SMILES CCCCCCCCCCCCCCCCCC(=O)NCCS(=O)(=O)[O-]; InChIKey LMIJIHJZVURGQK-UHFFFAOYSA-M; synonyms 2-(octadecanoylamino)ethane-1-sulfonate; N-stearoyltaurine; N-octadecanoyl-taurine(1-); N-octadecanoyltaurine(1-); N-stearoyltaurine(1-); MetaCyc CPD-22244; ChEBI 132047; reaction: Taurine + strcoa <=> CoA + H+ + N-octadecanoyl-taurine (rxn52891)
N-eicosanoyl-taurine (cpd37358): formula C22H44NO4S, charge -1; SMILES CCCCCCCCCCCCCCCCCCCC(=O)NCCS(=O)(=O)[O-]; InChIKey VQNADUSXOPUIFY-UHFFFAOYSA-M; synonyms 2-(icosanoylamino)ethane-1-sulfonate; N-arachidoyl-taurine(1-); N-arachidoyltaurine(1-); N-eicosanoyltaurine(1-); N-icosanoyl-taurine(1-); ChEBI 132048; reaction: Taurine + Icosanoyl-CoA <=> CoA + H+ + N-eicosanoyl-taurine (rxn52892)
N-(12S)-hydroperoxy-(5Z,8Z,10E,14Z)-eicosatetraenoyl-taurine (cpd37361): formula C22H36NO6S, charge -1; SMILES CCCCC/C=C\C[C@@H](/C=C/C=C\C/C=C\CCCC(=O)NCCS(=O)(=O)[O-])OO; InChIKey SSECKXODJGCASI-KUJNIBRASA-M; synonyms 2-{[(5Z,8Z,10E,12S,14Z)-12-hydroperoxyicosa-5,8,10,14-tetraenoyl]amino}ethane-1-sulfonate; 2-{[(5Z,8Z,10E,12S,14Z)-12-hydroperoxyicosa-5,8,10,14-tetraenoyl]amino}ethanesulfonate; N-[12(S)-HPETE]-taurine(1-); N-[12(S)-hydroperoxy-(5Z,8Z,10E,14Z)-eicosatetraenoyl]taurine(1-); N-[12(S)-hydroperoxy-(5Z,8Z,10E,14Z)-icosatetraenoyl]-taurine(1-); ChEBI 132061; reaction: O2 + N-(5Z,8Z,11Z,14Z)-eicosatetraenoyl-taurine => N-(12S)-hydroperoxy-(5Z,8Z,10E,14Z)-eicosatetraenoyl-taurine (rxn52901)
N-(15S)-hydroperoxy-(5Z,8Z,11Z,13E)-eicosatetraenoyl-taurine (cpd37362): formula C22H36NO6S, charge -1; SMILES CCCCC[C@@H](/C=C/C=C\C/C=C\C/C=C\CCCC(=O)NCCS(=O)(=O)[O-])OO; InChIKey MGJLNRAMOCXZAS-BPVVGZHASA-M; synonyms N-[15(S)-HPETE]-taurine(1-); N-[15(S)-hydroperoxy-(5Z,8Z,11Z,13E)-eicosatetraenoyl]taurine(1-); N-[15(S)-hydroperoxy-(5Z,8Z,11Z,13E)-icosatetraenoyl]-taurine(1-); ChEBI 132062; reaction: O2 + N-(5Z,8Z,11Z,14Z)-eicosatetraenoyl-taurine => N-(15S)-hydroperoxy-(5Z,8Z,11Z,13E)-eicosatetraenoyl-taurine (rxn52900)